(Gal)2 (GalNAc)1 (Glc)1 (LFuc)1 (Cer)1
KEGG glycan G03010

## Properties
* Mass: 835.8 (Cer)
* Composition: (Gal)2 (GalNAc)1 (Glc)1 (LFuc)1 (Cer)1

## Cross-references
* CCSD
* GlyTouCan: G44111WR
* JCGGDB: JCGG-STR009040
* LipidBank: GSG1358
